Automatic matches of the figure's words to Homo sapiens gene names (unchecked): CDC42

Caption: Models for FLO11 action in the filamentous growth pathway. (A) In the filamentous signaling pathway Flo11p functions downstream of Ste12p and is the primary target of Ste12p to effect invasion. (B) The FLO11 promoter region contains a filamentous response element (FRE), a site for the cooperative binding of the proteins Ste12p and Tec1p which transcriptionally activate genes during the filamentous response ().
Paper: The Cell Surface Flocculin Flo11 Is Required for Pseudohyphae Formation and Invasion by Saccharomyces cerevisiae. Wan-Sheng Lo, et al. Mol Biol Cell. 1998 Jan;9(1):161-171. PMC25236, F7
Pathway figure: Models for FLO11 action in the filamentous growth pathway
